Re-analysis of 29 selected genes by KEGG pathway enrichment
Overexpression of CCNE1 confers a poorer prognosis in triple-negative breast cancer identified by bioinformatic analysis. Qianqian Yuan, et al. World J Surg Oncol. 2021;19:86. PMC7989008, Fig. 5

Re-analysis of 29 selected genes by KEGG pathway enrichment. a: Schematic diagram of p53 signaling pathway. b: Schematic diagram of pathways in cancer. Cyclin E means CCNE1. CycB means CCNB1

Automatic matches of the figure's words to Homo sapiens gene names (unchecked): CDK6, CD2, ATM, ATR, FES, BID, CASP9, CASP3, SIVA1, PIGS, PERP, IGFBP3, PTEN, PRH2, COP1, APP
